L-arginine oxidase
EC 1.4.3.25
Class: Oxidoreductases > Acting on the CH-NH2 group of donors > With oxygen as acceptor
Systematic name: L-arginine:oxygen oxidoreductase (deaminating)

Reaction:
  L-arginine + H2O + O2 = 5-guanidino-2-oxopentanoate + NH3 + H2O2

Reactions in KEGG:
  L-Arginine + H2O + Oxygen <=> 5-Guanidino-2-oxopentanoate + Ammonia + Hydrogen peroxide (R11604)

Substrates:
  L-arginine; H2O; O2

Products:
  5-guanidino-2-oxopentanoate; NH3; H2O2

Pathways:
  Arginine and proline metabolism (map00330)
  Metabolic pathways (map01100)

Comment:
  Contains FAD. The enzyme from cyanobacteria can also act on other basic amino acids with lower activity. The enzyme from the bacterium Pseudomonas sp. TPU 7192 is highly specific.

Orthologs:
  L-arginine oxidase (K21639)

History:
  EC 1.4.3.25 created 2017

References:
  Miller DL and Rodwell VW. Metabolism of basic amino acids in Pseudomonas putida. Intermediates in L-arginine catabolism. J Biol Chem 246:5053-8 (1971) PMID:5570437
  Pistorius EK and Voss H. Some properties of a basic L-amino-acid oxidase from Anacystis nidulans. Biochim Biophys Acta 611:227-40 (1980) PMID:6766743
  Gau AE et al. L-amino acid oxidases with specificity for basic L-amino acids in cyanobacteria. Z Naturforsch C 62:273-84 (2007) PMID:17542496
  Matsui D et al. L-Arginine oxidase from Pseudomonas sp. TPU 7192: Characterization, gene cloning, heterologous expression, and application to L-arginine determination. Enzyme Microb Technol 82:151-7 (2016) PMID:26672462
